# LSM4 (LSM4 homolog, U6 small nuclear RNA and mRNA degradation associated)

Organism: Homo sapiens
Source: PhosphoSitePlus regulatory sites

Modified sites with a known effect (7):
- R88 dimethylation: EEVVAKGrGRGGLQQ | function: molecular association, regulation | protein binding: SMN (induced) | PMID 11720283
- R90 dimethylation: VVAKGRGrGGLQQQK | function: molecular association, regulation | protein binding: SMN (induced) | PMID 11720283
- R102 dimethylation: QQKQQKGrGMGGAGR | function: molecular association, regulation | protein binding: SMN (induced) | PMID 11720283
- R109 dimethylation: RGMGGAGrGVFGGRG | function: molecular association, regulation | protein binding: SMN (induced) | PMID 11720283
- R115 dimethylation: GRGVFGGrGRGGIPG | function: molecular association, regulation | protein binding: SMN (induced) | PMID 11720283
- R117 dimethylation: GVFGGRGrGGIPGTG | function: molecular association, regulation | protein binding: SMN (induced) | PMID 11720283
- R125 dimethylation: GGIPGTGrGQPEKKP | function: molecular association, regulation | protein binding: SMN (induced) | PMID 11720283

Protein type: RNA-binding; Spliceosome
UniProt: Q9Y4Z0
